Peptide hormones
Signed pathway graph from Reactome. Organism: Homo sapiens.
Genes (1): POMC

PC1:calcium cofactor activates or gives rise to (+) POMC
POMC activates or gives rise to (+) POMC